TNRC18 mediates silencing of endogenous retroviruses (ERV) by binding to H3K9me3 and mediating recruitment of Sin3-type complexes (Human).
Organism: Homo sapiens
Type: Gene Ontology causal activity model

Steps, upstream to downstream:
1. histone H3K9 trimethyltransferase activity, enabled by SETDB1 [direct assay: PMID 14536086]
   occurs in: chromatin [PMID 27732843]
   part of: transposable element silencing by heterochromatin formation [PMID 37938770]
   provides input for step 2 (TNRC18 histone H3K9me2/3 reader activity) [direct assay: PMID 14536086]
2. histone H3K9me2/3 reader activity, enabled by TNRC18 [direct assay: PMID 37938770]
   input: Sin3-type complex [PMID 37938770]
   occurs in: chromatin [PMID 37938770]
   part of: protein localization to chromatin (part of transposable element silencing by heterochromatin formation) [PMID 37938770]
   directly positively regulates (+) step 3 (Sin3-type complex histone deacetylase activity) [direct assay: PMID 37938770]
3. histone deacetylase activity, enabled by Sin3-type complex [direct assay: PMID 12724404]
   occurs in: chromatin [PMID 12724404]
   part of: transposable element silencing by heterochromatin formation [PMID 37938770]

Gene products: SETDB1, TNRC18